TRNA-queuosine biosynthesis in Staphylococcus epidermidis (strain ATCC 35984 / DSM 28319 / BCRC 17069 / CCUG 31568 / BM 3577 / RP62A)

Class: tRNA modification

Member: S-adenosylmethionine:tRNA ribosyltransferase-isomerase, gene queA (SERP1204), UniProt Q5HNR1, EC 2.4.99.17
  7-aminomethyl-7-carbaguanosine(34) in tRNA + S-adenosyl-L-methionine = epoxyqueuosine(34) in tRNA + adenine + L-methionine + 2 H(+) [RHEA:32155]
  Location: Cytoplasm
  Function: Transfers and isomerizes the ribose moiety from AdoMet to the 7-aminomethyl group of 7-deazaguanine (preQ1-tRNA) to give epoxyqueuosine (oQ-tRNA).
  Evidence for the pathway: by sequence model
Member: NADPH-dependent 7-cyano-7-deazaguanine reductase, gene queF (SERP0394), UniProt Q5HR02, EC 1.7.1.13
  7-aminomethyl-7-carbaguanine + 2 NADP(+) = 7-cyano-7-carbaguanine + 2 NADPH + 3 H(+) [RHEA:13409]
  Location: Cytoplasm
  Function: Catalyzes the NADPH-dependent reduction of 7-cyano-7-deazaguanine (preQ0) to 7-aminomethyl-7-deazaguanine (preQ1).
  Evidence for the pathway: by sequence model
Member: Queuine tRNA-ribosyltransferase, gene tgt (SERP1203), UniProt Q5HNR2, EC 2.4.2.29
  7-aminomethyl-7-carbaguanine + guanosine(34) in tRNA = 7-aminomethyl-7-carbaguanosine(34) in tRNA + guanine [RHEA:24104]
  Cofactors: Zn(2+)
  Evidence for the pathway: by sequence model
